MNXR135367: ubiquitin thiolesterase otubain-like protein

Reaction: biocytin + Peptide = Holo-[carboxylase]
Not balanced or not checked.
Compounds:
- biocytin (MNXM2981; chebi:195545), C16H28N4O4S, charge 0, SMILES [NH3+][C@@H](CCCCNC(=O)CCCC[C@@H]1SC[C@@H]2NC(=O)N[C@@H]21)C(=O)[O-]
- Peptide (MNXM729066; seedM:cpd11608)
- Holo-[carboxylase] (MNXM96075; keggC:C06250), C17H27N5O4S*2, charge 0, SMILES [*]NC(=O)[C@H](CCCCNC(=O)CCCC[C@@H]1SCC2NC(=O)NC21)NC([*])=O
EC numbers: 3.4.-.-

The same reaction in each source database:
- ModelSEED rxn06806 (ubiquitin thiolesterase otubain-like protein; R_R04869_c): Biocytin + Peptide = Holo-[carboxylase]
